L-tryptophan biosynthesis in Methanocella arvoryzae (strain DSM 22066 / NBRC 105507 / MRE50)

Class: Amino-acid biosynthesis

Sub-pathway: L-tryptophan from chorismate
Step 3 of 5: N-(5'-phosphoribosyl)anthranilate isomerase, gene trpF (UNCMA_20230), UniProt Q0W628, EC 5.3.1.24
  N-(5-phospho-beta-D-ribosyl)anthranilate = 1-(2-carboxyphenylamino)-1-deoxy-D-ribulose 5-phosphate [RHEA:21540]
  Evidence for the pathway: by sequence model
